smarcal1 (ZFIN:ZDB-GENE-041210-303)
Organism: Danio rerio
Type: Gene Ontology causal activity model

Annotated activities:
- smarcal1 acts causally upstream of or within embryonic body morphogenesis [PMID 20036229]
- smarcal1 acts causally upstream of or within developmental growth [PMID 20036229]
- smarcal1 acts causally upstream of or within hemopoiesis [PMID 20036229]
- smarcal1 acts causally upstream of or within angiogenesis [PMID 20036229]
- smarcal1 acts causally upstream of or within cartilage development [PMID 20036229]
- smarcal1 acts causally upstream of or within mitotic cell cycle [PMID 20036229]